COQ3 (SGD:S000005456)
GO-CAM causal activity model. Organism: Saccharomyces cerevisiae S288C.

Annotated activities:
- COQ3 has 3-demethylubiquinol 3-O-methyltransferase activity [mutant phenotype: PMID 10419476]
- COQ3 acts in ubiquinone biosynthetic process [direct assay: PMID 10419476]
- COQ3 has polyprenyldihydroxybenzoate methyltransferase activity [mutant phenotype: PMID 1885593]
Other statements:
- COQ3 (located in mitochondrial inner membrane) [direct assay: PMID 10419476]
- COQ3 (located in mitochondrion) [high throughput direct assay: PMID 24769239]